Down syndrome cell adhesion molecule
KEGG ortholog K06767
Symbol: DSCAM

Functional classification:
* KEGG Orthology (KO) > Brite Hierarchies > Protein families: signaling and cellular processes > Cell adhesion molecules
* Cell adhesion molecules > Immunoglobulin superfamily > DSCAM family

Genes in model organisms:
* Homo sapiens (human): DSCAM
* Mus musculus (house mouse): Dscam
* Rattus norvegicus (rat): Dscam
* Danio rerio (zebrafish): dscamb, dscama

References:
* Agarwala KL et al. Down syndrome cell adhesion molecule DSCAM mediates homophilic intercellular adhesion. Brain Res Mol Brain Res 79:118-26 (2000) PMID:10925149
